Xdh: innate immunity interactions
Curated in InnateDB. Organism: Mus musculus.

- Irf8 interacts with Xdh (physical association; Xdh dna). chromatin immunoprecipitation array, macrophage, ascites, PMID 21731497